MNXR149635: reaction in the MetaNetX namespace

Reaction: a reduced flavin + O2 + (E)-coniferol = an oxidized flavin + (E)-5-hydroxyconiferyl alcohol + H2O
Not balanced or not checked.
Compounds:
- a reduced flavin (MNXM728238; chebi:62787), C12H11N4O2*, charge 0, SMILES [*]N1C2=CC(C)=C(C)C=C2NC2=C1NC(=O)NC2=O
- O2 (MNXM735438; chebi:15379), O2, charge 0, SMILES O=O
- (E)-coniferol (MNXM880; chebi:17745), C10H12O3, charge 0, SMILES COC1=CC(/C=C/CO)=CC=C1O
- an oxidized flavin (MNXM729100; chebi:60531), C12H8N4O2*, charge -1, SMILES [*]N1C2=CC(C)=C(C)C=C2N=C2C(=O)[N-]C(=O)N=C21
- (E)-5-hydroxyconiferyl alcohol (MNXM735225; chebi:31135), C10H12O4, charge 0, SMILES COC1=C(O)C(O)=CC(/C=C/CO)=C1
- H2O (WATER; mnx:WATER), H2O, charge 0, SMILES [H]O[H]
EC numbers: 1.14.14

The same reaction in each source database:
- MetaCyc RXN-1144: coniferyl alcohol + a reduced [NADPH-hemoprotein reductase] + dioxygen => 5-hydroxy-coniferyl-alcohol + H2O + an oxidized [NADPH-hemoprotein reductase]
